Network Pharmacology-Based and Molecular Docking-Based Analysis of Suanzaoren Decoction for the Treatment of Parkinson's Disease with Sleep Disorder
Network Pharmacology-Based and Molecular Docking-Based Analysis of Suanzaoren Decoction for the Treatment of Parkinson's Disease with Sleep Disorder. Yan-yun Liu, et al. Biomed Res Int. 2021;2021:1752570. PMC8519686, F6

H-C-T-P network diagram. Triangle is SZRD; octagons are compound component; diamonds are target; V is pathway.
